a [protein disulfide isomerase] carrying a disulfide bond (cpd48726) in ModelSEED biochemistry

formula C10H13N4O4R4S2, charge 1; SMILES *[NH2+][C@H]1CSSC[C@@H](C(*)=O)NC(=O)[C@H](*)NC(=O)[C@H](*)NC1=O

MetaCyc Disulfide-Isomerase-with-Disulfide-Bond

Formed in:
- a [protein disulfide isomerase] with reduced L-cysteine residues + an [oxidized DsbD protein] <=> a [protein disulfide isomerase] carrying a disulfide bond + a [reduced DsbD protein] (rxn57441)
Consumed in:
- Protein-Red-Disulfides + a [protein disulfide isomerase] carrying a disulfide bond <=> Protein-Ox-Disulfides + a [protein disulfide isomerase] with reduced L-cysteine residues (rxn58003)